Role of COX in human disease
Chapter X. Phosphorylation of mammalian cytochrome c and cytochrome c oxidase in the regulation of cell destiny: respiration, apoptosis, and human disease. Maik Hüttemann, et al. Adv Exp Med Biol. ;748:237-264. PMC3727645, F2

Role of COX in human disease. In our proposed model the activities of COX and Cytc are regulated by cell signaling pathways under healthy conditions. Both proteins are phosphorylated in vivo leading to controlled respiration. This generates healthy mitochondrial membrane potentials (Δψm), allowing efficient energy production but preventing the production of ROS, which are only generated at pathologically high Δψm levels. During pathological conditions the phosphorylation patterns change, leading to an imbalance of ROS and ATP production. A) Ischemic stroke and myocardial infarction are common human pathologies and the only current treatment is rapid resumption of blood flow, i.e., reperfusion. Reperfusion causes the major part of ischemia/reperfusion-related injury through the following sequence of events. During episodes of ischemia nutrients and oxygen become depleted causing excessive calcium release and alterations of PKC signaling. This results in changes of phosphorylation and/or dephosphorylation of COX and/or Cytc (Cytc is not shown). In the ischemic phase COX does not turn over due to lack of substrates. In the reperfusion phase, oxygen and nutrients are reintroduced leading to a rapid reestablishment of Δψm. Because COX is still in a hyperactive state, Δψm increases further, leading to a Δψm hyperpolarization and the production of excessive ROS. ROS in turn serve as a signal for triggering apoptosis leading to cell death. B) Many cancers are characterized by hyperactive receptor tyrosine kinase signaling including EGFR signaling. Here, activation of the pathway leads to an internalization of the receptor and translocation to the mitochondria where EGFR directly interacts with and phosphorylates COX subunit II, leading to a partial inhibition of COX activity. This step allows shifting of aerobic energy metabolism to Warburg metabolism: increased glycolytic and pentose phosphate pathway activity now provide essential building blocks for the cell, enabling rapid proliferation. C) Acute inflammation as in sepsis leads to the release of cytokines including TNFα resulting in phosphorylation of Tyr304 on catalytic subunit I. COX is strongly inhibited leading to decreased Δψm levels, and eventually depletion of ATP. In septic patients this model would explain organ failure and death through energetic failure.
